PRR15: innate immunity interactions
Curated in InnateDB. Organism: Homo sapiens.

APP interacts with PRR15 (physical association). protein array, PMID 21832049